AT2G16385
Organism: Arabidopsis thaliana

Receptors in cell-cell communication lists:
- GSO1 (LRR receptor-like serine/threonine-protein kinase GSO1): listed by PlantPhoneDB; from literature
- GSO2 (LRR receptor-like serine/threonine-protein kinase GSO2): listed by PlantPhoneDB; from literature